Exercise-induced modulation of myokine irisin in bone and cartilage tissue—Positive effects on osteoarthritis: A narrative review
Exercise-induced modulation of myokine irisin in bone and cartilage tissue—Positive effects on osteoarthritis: A narrative review. Ke Ning, et al. Front Aging Neurosci. 2022;14:934406. PMC9439853, F4

Mechanism of regulation of ERK MAPK signaling pathway by irisin. Irisin binds to integrins, increases the amount of p-P38 and p-Erk1/2, activates the ERK MAPK signaling pathway, resists apoptosis, promotes proliferation, and induces osteoblast differentiation.

Automatic matches of the figure's words to Homo sapiens gene names (unchecked): ATF4, STAT3, BMP2, RUNX2
Automatic matches of the figure's words to Mus musculus gene names (unchecked): Atf4, Stat3, Bmp2, Runx2
